Pathway: L-arginine biosynthesis
Organism: Burkholderia ambifaria (strain MC40-6)

Class: Amino-acid biosynthesis

Sub-pathway: L-arginine from L-ornithine and carbamoyl phosphate
Step 2 of 3: Argininosuccinate synthase, gene argG (BamMC406_3596), UniProt B1Z0E2, EC 6.3.4.5
  L-citrulline + L-aspartate + ATP = 2-(N(omega)-L-arginino)succinate + AMP + diphosphate + H(+) [RHEA:10932]
  Location: Cytoplasm
  Evidence for the pathway: by sequence model

Sub-pathway: N(2)-acetyl-L-ornithine from L-glutamate
Step 2 of 4: Acetylglutamate kinase, gene argB (BamMC406_3005), UniProt B1YPR7, EC 2.7.2.8
  N-acetyl-L-glutamate + ATP = N-acetyl-L-glutamyl 5-phosphate + ADP [RHEA:14629]
  Location: Cytoplasm
  Function: Catalyzes the ATP-dependent phosphorylation of N-acetyl-L-glutamate.
  Evidence for the pathway: by sequence model
